Organism: Mus musculus
Assembly: Heterodimer

Components:
1. Clock (Circadian locomoter output cycles protein kaput, UniProt O08785), 1 copy
2. Bmal1 (Basic helix-loop-helix ARNT-like protein 1, UniProt Q9WTL8), 1 copy

PDB structures: 4f3l
Evidence: physical interaction evidence used in manual assertion (ECO:0000353); intact:EBI-16101959
References: PMID 23887727

Complex: CLOCK-BMAL1 transcription complex
Complex Portal accession: CPX-3225
Also called: BMAL1/CLOCK complex

Transcription factor complex which interacts with E-box regulatory elements in target genes, including Period (Per1, Per2, Per3) and Cryptochrome (Cry1, Cry2), to activate their transcription during the daytime. The CRY-PER complexes (CPX-3209, CPX-3210, CPX-3214, CPX-3216, CPX-3217, CPX-3218) then inhibit Clock-Bmal1-driven transcription in a negative feedback loop to generate circadian rhythms.

Properties: Forms an asymmetric heterodimer with the three domains in each of the two subunits, bHLH (IPR011598), PAS-A (IPR000014), and PAS-B (IPR000014), tightly intertwined and involved in dimerization interactions, resulting in three distinct protein interfaces.

Gene Ontology: CLOCK-BMAL transcription complex (GO:1990513); E-box binding (GO:0070888); positive regulation of transcription, DNA-templated (GO:0045893); positive regulation of circadian rhythm (GO:0042753); circadian regulation of gene expression (GO:0032922); circadian regulation of gene expression (GO:0032922); nucleus (GO:0005634)